Striking the Target in Wnt-y Conditions: Intervening in Wnt Signaling During Cancer Progression
Striking the Target in Wnt-y Conditions: Intervening in Wnt Signaling During Cancer Progression. Tura C. Camilli, et al. Biochem Pharmacol. ;80(5):702-711. PMC2897923, F1

Receptor activation upon binding of Wnt 1 or Wnt3A leads to stabilization of β-catenin which localizes to the nucleus where it associates with transcription factors and activates transcription of genes involved in proliferation and tumor progression. In the absence of Wnt, transcription of these genes is prevented by phosphorylation of β-catenin by GSK3β within a destruction complex and its subsequent degradation via the proteasome.

Possible Homo sapiens genes, matched automatically to the figure's text: GSK3A, MT-CO2, APC, CCND1, TCF4
Possible Mus musculus genes, matched automatically to the figure's text: Gsk3a, mt-Co2, Apc, Ccnd1, Myc, Tcf4
